prickle2b (ZFIN:ZDB-GENE-030724-6)
GO-CAM causal activity model. Organism: Danio rerio.

Annotated activities:
- prickle2b acts causally upstream of or within Kupffer's vesicle development [PMID 24938409]
- prickle2b acts causally upstream of or within melanosome transport [PMID 24938409]
- prickle2b acts causally upstream of or within cilium assembly [PMID 24938409]
- prickle2b acts causally upstream of or within neural retina development [PMID 24938409]